Organism: Homo sapiens
Category: Metabolic

## Summary
Metabolites of Tedizolid are predicted with biotransformer.

## Proteins
Cytochrome P450 3A4 (CYP3A4, P08684)

## Compounds and other labels in the diagram
Liver

## References
PMID 35536252

Pathway: Tedizolid Predicted Metabolism Pathway new (PW176143)